Sc5d, sterol-C5-desaturase (fungal ERG3, delta-5-desaturase) homolog (S. cerevisae) (Mus musculus)
============================================================

Lipid-related gene in the LIPID MAPS Proteome Database (LMP002954). Gene ID 235293. UniProt O88822.

Synonyms: A830037K02; A830073K23Rik; Sc5dl
Alternate names: lathosterol oxidase; C-5 sterol desaturase; lathosterol 5-desaturase; delta(7)-sterol 5-desaturase
Map Location: 9 9 B
EC Number: 1.14.21.6
Catalytic Activity: 5-alpha-cholest-7-en-3-beta-ol + NAD(P)H + O(2) = cholesta-5,7-dien-3-beta-ol + NAD(P)(+) + 2 H(2)O.
Cofactor: Name=Fe cation; Xref=ChEBI:CHEBI:24875; Evidence={ECO:0000250};
Function: Catalyzes a dehydrogenation to introduce C5-6 double bond into lathosterol.
Similarity: Belongs to the sterol desaturase family. {ECO:0000305}.
Subcellular Location: Endoplasmic reticulum membrane {ECO:0000305}; Multi-pass membrane protein {ECO:0000305}.
KEGG pathways: Steroid biosynthesis
Reactome pathways: Activation of gene expression by SREBF (SREBP)
GO function: C-5 sterol desaturase activity (IEA); iron ion binding (IEA); lathosterol oxidase activity (IEA)
GO process: cholesterol biosynthetic process via lathosterol (IEA); fatty acid biosynthetic process (IEA)
GO component: endoplasmic reticulum (IEA); integral component of membrane (IEA)
Domains: Fatty_acid_hydroxylase